Organism: Bacillus licheniformis DSM 13
Source: RegPrecise 3
Regulator type: Transcription factor
Size: 2 genes in 1 operons
Method: comparative genomics reconstruction; positions are relative to the first gene's start codon

Regulated operons:
Operon cidA-ywbG
  Site: ATATGTATTTTACCTAT at -62 (score 6)
  cidA (BLi04057): Holin-like protein CidA
  ywbG (BLi04058): Anti-holin factor controlling activity of murein hydrolases

Regulon: YwbI regulon
Biological process: Cell wall metabolism
Regulator family: LysR
Regulator locus tag: BLi04054, BLi04053
Regulog: YwbI - Bacillales
